Organism: Streptococcus equi subsp. zooepidemicus (strain H70)

Member: Uronate isomerase, gene uxaC (SZO_13120), UniProt C0MCL4, EC 5.3.1.12
  D-glucuronate = D-fructuronate [RHEA:13049]
  aldehydo-D-galacturonate = keto-D-tagaturonate [RHEA:27702]
  Evidence for the pathway: by sequence model

Pathway: pentose and glucuronate interconversion (carbohydrate metabolism) in Streptococcus equi subsp. zooepidemicus (strain H70).
